Regulator: FLT1
Type: protein
Organism: Homo sapiens
Identifier: P17948
Protein name: Vascular endothelial growth factor receptor 1

Targets:
- FLT1 up-regulates PLCG1 by binding. PMID 9398617
- FLT1 up-regulates FLT1 by phosphorylation at Tyr1242, Tyr1213, Tyr1327, Tyr1333, Tyr1169. PMID 9722576, PMID 11583921, PMID 9299537
- FLT1 up-regulates the activity of GLO1 by phosphorylation at Tyr136. PMID 34838714
- FLT1 up-regulates the activity of GNAI1 by phosphorylation at Tyr320, Tyr154, Tyr155. PMID 33139573
- FLT1 increases the expression of PHACTR1 by transcriptional regulation (indirect). PMID 21939755